Resistance to venetoclax
Optimizing lower intensity triplet therapy in acute myeloid leukemia: a practical guide. Wei-Ying Jen, et al. Blood Cancer J. 2026 Dec;16(1). PMC12780004, F1

In the normal apoptotic pathway, the pro-apoptotic BH3 only proteins are bound to BCL-2 (#1). Apoptosis is triggered by displaced BH3 proteins, which activate BAK/BAX (#2) and release cytochrome c from the mitochondria (#3-4). Venetoclax binds to BCL-2 (#5), causing displacement of the BH3 protein BIM and initiating apoptosis through the BAK/BAX activation pathway. Resistance to venetoclax can develop by an increase in other BCL-2 family proteins such as MCL-1 and BCL-xL (#6), which bind to free pro-apoptotic BH3 proteins and decrease BAK/BAX activation. Alternatively, BAX or TP53 mutations can prevent activation of BAK/BAX, preventing cytochrome c release and decreasing apoptosis through this pathway (#7). Finally, mitochondrial aberrations that result in decreased cytochrome c release are also resistant to venetoclax-mediated apoptosis (#8)

Automatic matches of the figure's words to Homo sapiens gene names (unchecked): BCL2A1, BID, BAX, TP53
